# ATP-binding cassette, sub-family C (CFTR/MRP), member 8
Class: transporter
Family: ABCC subfamily
Genes: human ABCC8; mouse Abcc8; rat Abcc8

Ligands:
Approved drug: chlorpropamide (inhibitor, inhibition; human)
Approved drug: repaglinide (inhibitor, inhibition, selective; pIC50 7.0; human; PMID 15380228)